Pathway: IMP biosynthesis via de novo pathway
Organism: Pseudoalteromonas translucida (strain TAC 125)

Class: Purine metabolism

Sub-pathway: 5-amino-1-(5-phospho-D-ribosyl)imidazole from N(2)-formyl-N(1)-(5-phospho-D-ribosyl)glycinamide
Step 1 of 2: Phosphoribosylformylglycinamidine synthase, gene purL (PSHAa2330), UniProt Q3IHZ2, EC 6.3.5.3
  N(2)-formyl-N(1)-(5-phospho-beta-D-ribosyl)glycinamide + L-glutamine + ATP + H2O = 2-formamido-N(1)-(5-O-phospho-beta-D-ribosyl)acetamidine + L-glutamate + ADP + phosphate + H(+) [RHEA:17129]
  Location: Cytoplasm
  Evidence for the pathway: by sequence model
Step 2 of 2: Phosphoribosylformylglycinamidine cyclo-ligase, gene purM (PSHAa1947), UniProt Q3IIQ2, EC 6.3.3.1
  2-formamido-N(1)-(5-O-phospho-beta-D-ribosyl)acetamidine + ATP = 5-amino-1-(5-phospho-beta-D-ribosyl)imidazole + ADP + phosphate + H(+) [RHEA:23032]
  Location: Cytoplasm
  Evidence for the pathway: by sequence model

Sub-pathway: 5-formamido-1-(5-phospho-D-ribosyl)imidazole-4-carboxamide from 5-amino-1-(5-phospho-D-ribosyl)imidazole-4-carboxamide (10-formyl THF route)
Step 1 of 1: Bifunctional purine biosynthesis protein PurH, gene purH (PSHAa0345), UniProt Q3IIC3, EC 2.1.2.3, 3.5.4.10
  (6R)-10-formyltetrahydrofolate + 5-amino-1-(5-phospho-beta-D-ribosyl)imidazole-4-carboxamide = 5-formamido-1-(5-phospho-D-ribosyl)imidazole-4-carboxamide + (6S)-5,6,7,8-tetrahydrofolate [RHEA:22192]
  IMP + H2O = 5-formamido-1-(5-phospho-D-ribosyl)imidazole-4-carboxamide [RHEA:18445]
  Evidence for the pathway: by sequence model

Sub-pathway: IMP from 5-formamido-1-(5-phospho-D-ribosyl)imidazole-4-carboxamide
Step 1 of 1: Bifunctional purine biosynthesis protein PurH, gene purH (PSHAa0345), UniProt Q3IIC3, EC 2.1.2.3, 3.5.4.10
  (6R)-10-formyltetrahydrofolate + 5-amino-1-(5-phospho-beta-D-ribosyl)imidazole-4-carboxamide = 5-formamido-1-(5-phospho-D-ribosyl)imidazole-4-carboxamide + (6S)-5,6,7,8-tetrahydrofolate [RHEA:22192]
  IMP + H2O = 5-formamido-1-(5-phospho-D-ribosyl)imidazole-4-carboxamide [RHEA:18445]
  Evidence for the pathway: by sequence model
